MNXR102184: Omeprazole exchange

Reaction: 5-methoxy-2-{[(4-methoxy-3,5-dimethylpyridin-2-yl)methyl]sulfinyl}-1H-benzimidazole (MNXM729415) [side 1] = 5-methoxy-2-{[(4-methoxy-3,5-dimethylpyridin-2-yl)methyl]sulfinyl}-1H-benzimidazole (MNXM729415) [side 2]
Mass and charge balanced. Transport between compartments.
Compounds:
- 5-methoxy-2-{[(4-methoxy-3,5-dimethylpyridin-2-yl)methyl]sulfinyl}-1H-benzimidazole (MNXM729415; chebi:77260), C17H19N3O3S, charge 0, SMILES COC1=CC2=C(C=C1)NC(S(=O)CC1=NC=C(C)C(OC)=C1C)=N2

The same reaction in each source database:
- BiGG EX_omeprazole_e (Omeprazole exchange): Omeprazole c [model boundary] = Omeprazole c [extracellular]
- BiGG OMEPRAZOLEte (Xenobiotic transport): Omeprazole c [cytosol] = Omeprazole c [extracellular]
- VMH OMEPRAZOLEte: omeprazole [extracellular] => omeprazole [cytosol]
